Regulon: T-box(Phe) regulon
Species: Macrococcus caseolyticus JCSC5402
Database: RegPrecise 3
Biological process: Amino acid metabolism
Effector: Phe-tRNA
Regulator family: RF00230
Regulog: T-box(Phe) - Staphylococcaceae
Regulator type: RNA regulatory element
Size: 2 genes in 1 operons
Method: comparative genomics reconstruction; positions are relative to the first gene's start codon

Regulated operons:
Operon pheS-pheT
  Element: TACATCGCCGTTTTA... at -248 (score 71.6); TACATCGCCGTTTTA... at -248 (score 71.6)
  pheS (MCCL_1327): Phenylalanyl-tRNA synthetase alpha chain (EC 6.1.1.20)
  pheT (MCCL_1326): Phenylalanyl-tRNA synthetase beta chain (EC 6.1.1.20)
